Relations of Homo sapiens RPL26P11 in Comparative Toxicogenomics Database, through Pathway Commons
Gene-to-gene relations here were derived automatically, often by joining two papers through a shared chemical. They need not mean that one gene acts on the other.

RPL26P11 has its expression controlled by INS [PMID 28628672].
RPL26P11 is affected by 3-isobutyl-1-methyl-7H-xanthine [PMID 28628672]; bisphenol A [PMID 28628672]; bisphenol F [PMID 28628672]; dexamethasone [PMID 28628672]; indometacin [PMID 28628672].